MNXR144093: reaction in the MetaNetX namespace

Reaction: S-trans-1-propenyl-L-cysteine (MNXM144979) + O2 (MNXM735438) + H2O (WATER) = H2O2 (MNXM732620) + S-1-propenyl-L-cysteine sulfoxide (MNXM739403)
Mass and charge balanced.
Compounds:
- S-trans-1-propenyl-L-cysteine (MNXM144979; metacycM:CPD-17436), C6H11NO2S, charge 0, SMILES C/C=C/SC[C@H]([NH3+])C(=O)[O-]
- O2 (MNXM735438; chebi:15379), O2, charge 0, SMILES O=O
- H2O (WATER; mnx:WATER), H2O, charge 0, SMILES [H]O[H]
- H2O2 (MNXM732620; chebi:16240), H2O2, charge 0, SMILES [H]OO[H]
- S-1-propenyl-L-cysteine sulfoxide (MNXM739403; chebi:183319), C6H11NO3S, charge 0, SMILES C/C=C/S(=O)C[C@H]([NH3+])C(=O)[O-]
EC numbers: 1.8.3

The same reaction in each source database:
- MetaCyc RXN-8910: S-trans-1-propenyl-L-cysteine + dioxygen + H2O => (+)-trans-isoalliin + hydrogen peroxide
- ModelSEED rxn47613: H2O + O2 + S-trans-1-propenyl-L-cysteine = H2O2 + PRENSCO
